EC 2.4.1.88: globoside alpha-N-acetylgalactosaminyltransferase (BRENDA)
Reaction: UDP-N-acetyl-alpha-D-galactosamine + N-acetyl-beta-D-galactosaminyl-(1->3)-alpha-D-galactosyl-(1->4)-beta-D-galactosyl-(1->4)-beta-D-glucosyl-(1<->1)-ceramide = UDP + N-acetyl-alpha-D-galactosaminyl-(1->3)-N-acetyl-beta-D-galactosaminyl-(1->3)-alpha-D-galactosyl-(1->4)-beta-D-galactosyl-(1->4)-beta-D-glucosyl-(1<->1)-ceramide
Class: Transferases > Glycosyltransferases > Hexosyltransferases
Synonyms: acetylgalactosaminyltransferase, uridine diphosphoacetylgalactosamine-globoside alpha-, Forss-S, Forssman synthase, Forssman synthetase, Forssmann glycolipid synthetase, FS, GBGT1, globoside acetylgalactosaminyltransferase, globoside alpha-1,3-N-acetylgalactosaminyltransferase 1, glycosyltransferase 6 (GT6) family member, GT6m5, GT6m6, GT6m7, More, uridine diphosphoacetylgalactosamine-globoside alpha-acetylgalactosaminyltransferase
KEGG pathways: Glycosphingolipid biosynthesis - globo and isoglobo series
MetaCyc pathways: globo-series glycosphingolipids biosynthesis

Okajima, T.; Nakamura, Y.; Uchikawa, M.; Haslam, D.B.; Numata, S.I.; Furukawa, K.; Urano, T.; Furukawa, K. Expression cloning of human globoside synthase cDNAs. Identification of beta 3Gal-T3 as UDP-N-acetylgalactosamine:globotriaosylceramide beta 1,3-N-acetylgalactosaminyltransferase (2000), J. Biol. Chem., 275, 40498-40503.
Organisms: Homo sapiens
Protein: B3GALNT1 (O75752)
Substrates and products: UDP-N-acetyl-D-galactosamine + N-acetyl-D-galactosaminyl-1,3-D-galactosyl-1,4-D-galactosyl-1,4-D-glucosylceramide -> UDP + N-acetyl-D-galactosaminyl-1,3-N-acetyl-D-galactosaminyl-1,3-D-galactosyl-1,4-D-galactosyl-1,4-D-glucosylceramide (product: i.e. Forssman antigen)
Source tissue: kidney (cDNA library)
pH optimum: 6.5 (assay at)
Temperature optimum: 37 °C (assay at)
Cloning: Gb4-synthase, expression in 1B9 mouse fibroblast L cells, coexpression of SV 40 large T antigen for extrachromosomal replication of the transfected plasmids

Kijimoto, S.; Ishibashi, T.; Makita, A. Biosynthesis of Forssman hapten from globoside by alpha-N-acetylgalactosaminyltransferase of guinea pig tissues (1974), Biochem. Biophys. Res. Commun., 56, 177-184.
Organisms: Cavia porcellus
Natural substrates and products: UDP-N-acetyl-D-galactosamine + N-acetyl-D-galactosaminyl-1,3-D-galactosyl-1,4-D-galactosyl-1,4-D-glucosylceramide -> UDP + N-acetyl-D-galactosaminyl-1,3-N-acetyl-D-galactosaminyl-1,3-D-galactosyl-1,4-D-galactosyl-1,4-D-glucosylceramide (product: i.e. Forssman hapten)
Substrates and products: UDP-N-acetyl-alpha-D-galactosamine + globoside -> UDP + N-acetyl-D-galactosaminyl-N-acetyl-D-galactosaminyl-1,3-D-galactosyl-1,4-D-galactosyl-1,4-D-glucosylceramide
Metals and ions: Mg2+ (no effect); Mn2+ (requirement); Mn2+ (optimal concentration: 10 mM); Mn2+ (Mg2+ and Ca2+ can hardly replace Mn2+)
Activators (+): ATP (slightly activating); sodium taurocholate (activation); Triton X-100 (activation)
Inhibitors (-): ATP (no inhibition); EDTA; no inhibitor: NaF; not affected by GSH, N-acetylgalactosamine, and glucuronolactone; NaN3; PCMB (no inhibition); sodium deoxycholate; Triton CF-54; Tween 20; Tween 80; UDP-glucose (strong); UDP-N-acetylglucosamine (no inhibition)
KM: 0.1 mM for UDP-N-acetylgalactosamine; 0.4 mM for globoside
Specific activity: tissue distribution of enzyme activity
Localisation: microsome
Source tissue: brain (low activity); kidney; liver (low activity); small intestine; spleen
pH optimum: 6.7
Temperature optimum: 37 °C (assay at)

Taniguchi, N.; Yokosawa, N.; Gasa, S.; Makita, A. UDP-N-acetylgalactosamine:globoside alpha-3-N-acetylgalactosaminyltransferase. Purification, characterization, and some properties (1982), J. Biol. Chem., 257, 10631-10637.
Organisms: Canis lupus familiaris
Protein: mongrel dog, adult
Natural substrates and products: UDP-N-acetyl-D-galactosamine + N-acetyl-D-galactosaminyl-1,3-D-galactosyl-1,4-D-galactosyl-1,4-D-glucosylceramide -> UDP + N-acetyl-D-galactosaminyl-1,3-N-acetyl-D-galactosaminyl-1,3-D-galactosyl-1,4-D-galactosyl-1,4-D-glucosylceramide (product: i.e. Forssman hapten)
Substrates and products: no substrates: oligosaccharide of blood type H substance, asialo-GM1, asialo-GM2 and GD1a, galactosyl-alpha-1,4-galactosyl-beta-1,4-glucosylceramide, UDP, UDP-galactose, 2'-fucosyllactose, H blood group glycoprotein, bovine submaxillary deglycosylated mucin, GM1-3, glucosyl-beta-1,1-ceramide, galactosyl-beta-1,1-ceramide, galactosyl-beta-1,4-glucosylceramide; UDP-N-acetyl-alpha-D-galactosamine + globoside -> UDP + N-acetyl-D-galactosaminyl-N-acetyl-D-galactosaminyl-1,3-D-galactosyl-1,4-D-galactosyl-1,4-D-glucosylceramide; UDP-N-acetyl-D-galactosamine + N-acetyl-D-galactosaminyl-1,3-D-galactosyl-1,4-D-galactosyl-1,4-D-glucosylceramide => UDP + N-acetyl-D-galactosaminyl-1,3-N-acetyl-D-galactosaminyl-1,3-D-galactosyl-1,4-D-galactosyl-1,4-D-glucosylceramide (i.e. globoside, catalyzes the transfer of N-acetylgalactosamine in alpha-1,3-linkage to globoside; product: i.e. Forssman hapten); UDP-N-acetyl-D-galactosamine + N-acetyl-D-galactosaminyl-1,3-D-galactosyl-1,4-D-galactosyl-1,4-D-glucosylceramide => UDP + N-acetyl-D-galactosaminyl-1,3-N-acetyl-D-galactosaminyl-1,3-D-galactosyl-1,4-D-galactosyl-1,4-D-glucosylceramide (general structure of preferred substrates: N-acetylgalactosaminyl-beta-1,3-galactosyl-O-R; product: i.e. Forssman hapten); UDP-N-acetyl-D-galactosamine + N-acetylgalactosaminyl-1,3-beta-galactosyl-alpha-1,3-galactosyl-beta-1,4-glucosylceramide -> UDP + N-acetyl-D-galactosamine-1,3-N-acetylgalactosaminyl-1,3-beta-galactosyl-alpha-1,3-galactosyl-beta-1,4-glucosylceramide; UDP-N-acetyl-D-galactosamine + oligosaccharide of globoside -> ?
Metals and ions: Co2+ (can replace Mn2+ with 20% efficiency, inhibits in the presence of Mn2+); Cu2+ (can replace Mn2+ with 31% efficiency, inhibits in the presence of Mn2+); Fe2+ (can replace Mn2+ with 76% efficiency); Mg2+ (stimulation, only in the presence of Mn2+); Mn2+ (requirement); Mn2+ (Km-value 0.45 mM); no activation by Ni2+; Zn2+ (can replace Mn2+ with 83% efficiency)
Inhibitors (-): Co2+ (in the presence of Mn2+); Cu2+ (in the presence of Mn2+); Ni2+ (in the presence of Mn2+); UDP (competitive to UDP-N-acetylgalactosamine, non-competitive to globoside); Zn2+ (in the presence of Mn2+)
KM: 0.00156 mM for globoside; 0.01 mM for UDP-N-acetylgalactosamine
Specific activity: 0.000059 µmol/min/mg (purified enzyme)
Localisation: membrane; microsome
Source tissue: spleen
Subunits: dimer (1 * 56000 + 1 * 60000, SDS-PAGE)
Molecular weight: 56000 Da (1 * 56000 + 1 * 60000, SDS-PAGE); 60000 Da (1 * 56000 + 1 * 60000, SDS-PAGE); 120000 Da (gel filtration)
pH optimum: 6.7
pH range: 6.5-6.9
Temperature optimum: 37 °C (assay at)
Stability: glycerol, 50%, stabilizes during storage; repeated freeze-thawing inactivates, UDP and glycerol protect; UDP, 0.1 mM, stabilizes during storage
Storage: -80°C, 0.1 mg/ml enzyme in 25 mM sodium cacodylate buffer with 1% Triton X-100, at least 6 months; 4°C, 0.1 mg/ml enzyme in 25 mM sodium cacodylate buffer with 1% Triton X-100, 40% loss of activity within 3 months
Purification: affinity chromatography

Ishibashi, T.; Ohkubo, I.; Makita, A. Solubilization and partial characterization of UDP-N-acetylgalactosamine: globoside alpha-N-acetylgalactosaminyltransferase from dog spleen microsomes (1977), Biochim. Biophys. Acta, 484, 24-34.
Organisms: Canis lupus familiaris
Protein: mongrel dog, adult
Natural substrates and products: UDP-N-acetyl-D-galactosamine + N-acetyl-D-galactosaminyl-1,3-D-galactosyl-1,4-D-galactosyl-1,4-D-glucosylceramide -> UDP + N-acetyl-D-galactosaminyl-1,3-N-acetyl-D-galactosaminyl-1,3-D-galactosyl-1,4-D-galactosyl-1,4-D-glucosylceramide (involved in biosynthesis of carbohydrate moiety of sphingoglycolipids; product: i.e. Forssman hapten)
Substrates and products: UDP-N-acetyl-alpha-D-galactosamine + globoside -> UDP + N-acetyl-D-galactosaminyl-N-acetyl-D-galactosaminyl-1,3-D-galactosyl-1,4-D-galactosyl-1,4-D-glucosylceramide; UDP-N-acetyl-D-galactosamine + N-acetyl-D-galactosaminyl-1,3-D-galactosyl-1,4-D-galactosyl-1,4-D-glucosylceramide -> UDP + N-acetyl-D-galactosaminyl-1,3-N-acetyl-D-galactosaminyl-1,3-D-galactosyl-1,4-D-galactosyl-1,4-D-glucosylceramide (product: i.e. Forssman hapten)
Metals and ions: Mg2+ (no effect); Mn2+ (optimal concentration: 10 mM); Mn2+ (absolute requirement, cannot be replaced by Ca2+ and Mg2+)
Activators (+): diphosphatidylglycerol (activation); GSH (slight stimulation); requirement for phospholipids; phosphatidic acid (activation); phosphatidylcholine (activation); phosphatidylethanolamine (activation); phosphatidylinositol (activation); phosphatidylserine (activation); sphingomyelin (activation); Triton X-100 (activation); Triton X-100 (best at 0.3-0.6%)
Inhibitors (-): ADP; ATP; CDP; EDTA (strong); GDP; IDP; no inhibitor: NaF; NaN3 (weak); PCMB (over 90% inhibition at 2 mM); UDP (85% inhibition at 1.5 mM); uridine (weak)
KM: 0.01 mM for UDP-N-acetylgalactosamine; 0.5 mM for globoside
Localisation: membrane; microsome
Source tissue: spleen
pH optimum: 6.6
Temperature optimum: 37 °C (assay at)
Stability: phosphatidylserine stabilizes
Storage: -20°C, at least 2 weeks without loss of activity
Purification: partial

Ishibashi, T.; Atsuta, T.; Makita, A. Effects of uridine nucleotides and nucleotide pyrophosphatase on glycolipid alpha and beta-N-acetylgalactosaminyltransferase activities in guinea pig microsomes (1976), Biochim. Biophys. Acta, 429, 759-767.
Organisms: Cavia porcellus
Natural substrates and products: UDP-N-acetyl-D-galactosamine + N-acetyl-D-galactosaminyl-1,3-D-galactosyl-1,4-D-galactosyl-1,4-D-glucosylceramide -> UDP + N-acetyl-D-galactosaminyl-1,3-N-acetyl-D-galactosaminyl-1,3-D-galactosyl-1,4-D-galactosyl-1,4-D-glucosylceramide (product: i.e. Forssman hapten)
Activators (+): UDP-glucose (slight stimulation)
Inhibitors (-): PCMB (no inhibition); UDP; UDP-galactose; UDP-glucose (competitive versus UDP-N-acetylgalactosamine; strong); UDP-N-acetylglucosamine (strong); UMP; uridine
Ki: 0.033 mM for UDP-glucose
Localisation: microsome
Source tissue: kidney
pH optimum: 6.9 (assay at)
Temperature optimum: 37 °C (assay at)

Haslam, D.B.; Baenziger, J.U. Expression cloning of Forssman glycolipid synthetase: a novel member of the histo-blood group ABO gene family (1996), Proc. Natl. Acad. Sci. USA, 93, 10697-10702.
Organisms: Canis lupus familiaris
Protein: GBGT1 (Q95158)
Substrates and products: UDP-N-acetyl-D-galactosamine + N-acetyl-D-galactosaminyl-1,3-D-galactosyl-1,4-D-galactosyl-1,4-D-glucosylceramide -> UDP + N-acetyl-D-galactosaminyl-1,3-N-acetyl-D-galactosaminyl-1,3-D-galactosyl-1,4-D-galactosyl-1,4-D-glucosylceramide (i.e. globoside, catalyzes the transfer of N-acetylgalactosamine in alpha-1,3-linkage to globoside)
Source tissue: MDCK cell (II)
Molecular weight: amino acid sequence alignment
pH optimum: 6.7 (assay at)
Temperature optimum: 37 °C (assay at)
Cloning: expression in COS-1 cells, DNA and amino acid sequence determination
Names used: Forssmann glycolipid synthetase; FS; member of blood group ABO family

Xu, H.; Storch, T.; Yu, M.; Elliott, S.P.; Haslam, D.B. Characterization of the human Forssman synthetase gene. An evolving association between glycolipid synthesis and host-microbial interactions (1999), J. Biol. Chem., 274, 29390-29398.
Organisms: Canis lupus familiaris, Homo sapiens
Protein: GBGT1 (Q8N5D6) (cosmid sequence from chromosome 9q34; GBGT1 (Q8N5D6): immunoreactive sequence homologue to FS sequences, but without FS activity due to modification of catalytic domain during evolution) [Homo sapiens]
Natural substrates and products: variability in glycolipid synthesis between species is an important determinant of microbial tropism [Homo sapiens]
Substrates and products: UDP-N-acetyl-D-galactosamine + N-acetyl-D-galactosaminyl-1,3-D-galactosyl-1,4-D-galactosyl-1,4-D-glucosylceramide -> UDP + N-acetyl-D-galactosaminyl-1,3-N-acetyl-D-galactosaminyl-1,3-D-galactosyl-1,4-D-galactosyl-1,4-D-glucosylceramide (no activity) [Homo sapiens]
Localisation: membrane [Canis lupus familiaris, Homo sapiens]
Source tissue: enzyme mRNA is detectable in all tissues [Homo sapiens]
Variants: chimeric enzyme constructs of N-terminal canine sequence fused in frame with the C-terminal catalytic region of the human sequence, i.e. dog:human construct, and vice versa, i.e. human:dog construct, expression in COS-1 cells, activity is shown only by the human:dog construct [Canis lupus familiaris, Homo sapiens]
Molecular weight: amino acid sequence alignment and comparison, 83% identity [Canis lupus familiaris, Homo sapiens]; genomic organisation [Homo sapiens]
Cloning: cloned from cDNA library by PCR, expression, transcription and processing, of wild-type in COS-1 cells with and without HA-tag, but no detectable enzyme activity in the transfected cells by recombinant enzyme, DNA and amino acid sequence determination and analysis [Homo sapiens]; expression in COS-1 cells with and without HA-tag [Canis lupus familiaris]; expression of wild-type in T42 human bladder and Vero monkey kidney epithelial cells, enables the cells to bind a canine Escherichia coli uropathogen, which they cannot bind without transfection [Canis lupus familiaris]
Names used: Forssmann glycolipid synthetase [Canis lupus familiaris, Homo sapiens]; FS [Canis lupus familiaris, Homo sapiens]

Heissigerova, H.; Breton, C.; Moravcova, J.; Imberty, A. Molecular modeling of glycosyltransferases involved in the biosynthesis of blood group A, blood group B, Forssman, and iGb3 antigens and their interaction with substrates (2003), Glycobiology, 13, 377-386.
Organisms: Canis lupus familiaris
Protein: GBGT1 (Q95158)
Reaction and mechanism: UDP-N-acetyl-alpha-D-galactosamine + N-acetyl-beta-D-galactosaminyl-(1->3)-alpha-D-galactosyl-(1->4)-beta-D-galactosyl-(1->4)-beta-D-glucosyl-(1<->1)-ceramide = UDP + N-acetyl-alpha-D-galactosaminyl-(1->3)-N-acetyl-beta-D-galactosaminyl-(1->3)-alpha-D-galactosyl-(1->4)-beta-D-galactosyl-(1->4)-beta-D-glucosyl-(1<->1)-ceramide (catalytic mechanism, substrate binding and active site structure)
Natural substrates and products: UDP-N-acetyl-D-galactosamine + N-acetyl-D-galactosaminyl-1,3-D-galactosyl-R -> UDP + N-acetyl-D-galactosaminyl-1,3-N-acetyl-D-galactosaminyl-1,3-D-galactosyl-R (production of the Forssman antigen)
Substrates and products: UDP-N-acetyl-D-galactosamine + N-acetyl-D-galactosaminyl-1,3-D-galactosyl-R -> UDP + N-acetyl-D-galactosaminyl-1,3-N-acetyl-D-galactosaminyl-1,3-D-galactosyl-R (substrate binding mechanism, binding site structures and involved amino acids, binding of the nucleotide sugar requires the residues A263, D206, E297, Q296, W295, and S180, binding of the acceptor sugar involves residues H228, Y259, E298, and others, overview)
Metals and ions: Mn2+
Subunits: enzyme structure modeling
Crystal structure: structure determination and molecular modeling on the basis of crystal structure of the bovine alpha3GalT, Protein Data Bank code 1K4V
Names used: Forss-S; enzyme belongs to the alpha3-Gal(NAc)T 6 family, i.e. GT6

Elliott, S.P.; Yu, M.; Xu, H.; Haslam, D.B. Forssman synthetase expression results in diminished shiga toxin susceptibility: a role for glycolipids in determining host-microbe interactions (2003), Infect. Immun., 71, 6543-6552.
Organisms: Canis lupus familiaris, Mus musculus, no activity in Homo sapiens
Protein: due to natively occurring inactive gene mutant [no activity in Homo sapiens]
Natural substrates and products: enzyme is responsible for production of Forssman glycolipid, the enzyme modifies the Shiga toxin receptor glycolipids, e.g. globotriaosylceramide, to Forssman glycolipid, which results in highly decreased susceptibility for Shiga toxin, the enzyme expression level is directly related to the level of sensitivity for the cytotoxin [Mus musculus, Canis lupus familiaris]
Cloning: DNA and amino acid sequence determination and analysis, stable expression in and functional complementation of Vero cells, which renders the cells resistant against the toxin [Mus musculus, Canis lupus familiaris]
Names used: Forssman synthetase [Mus musculus, Canis lupus familiaris]; FS [Mus musculus, Canis lupus familiaris]

Turcot-Dubois, A.L.; Le Moullac-Vaidye, B.; Despiau, S.; Roubinet, F.; Bovin, N.; Le Pendu, J.; Blancher, A. Long-term evolution of the CAZY glycosyltransferase 6 (ABO) gene family from fishes to mammals--a birth-and-death evolution model (2007), Glycobiology, 17, 516-528.
Organisms: Rattus norvegicus
Protein: Glt6d2 (Q3L7L9), Ggta1 (Q3L7M0)
Specific activity: isoform GT6m5 shows no enzymatic activity in Rattus norvegicus; isoform GT6m6 shows no enzymatic activity in Rattus norvegicus
Source tissue: kidney; lung; olfactory bulb; salivary gland
Cloning: cloned in a eukaryotic expression vector and transfected into CHO cells
Names used: Forssman synthase; glycosyltransferase 6 (GT6) family member; GT6m5; GT6m6; GT6m7

Jacob, F.; Hitchins, M.P.; Fedier, A.; Brennan, K.; Nixdorf, S.; Hacker, N.F.; Ward, R.; Heinzelmann-Schwarz, V.A. Expression of GBGT1 is epigenetically regulated by DNA methylation in ovarian cancer cells (2014), BMC Mol. Biol., 15, 24.
Organisms: Homo sapiens
Protein: GBGT1 (Q8N5D6)
Natural substrates and products: synthesis of Forssman (Fs) antigen, a pentaglycosyl ceramide (GalNAcalpha1-3GalNAcbeta1-3Galalpha1-4Galbeta1-4Glcbeta1-1Cer) terminated by GalNAc and belongs to the globo series of glycosphingolipids
Substrates and products: UDP-N-acetyl-alpha-D-galactosamine + N-acetyl-D-galactosaminyl-(1->3)-D-galactosyl-(1->4)-D-galactosyl-(1->4)-D-glucosylceramide -> UDP + N-acetyl-D-galactosaminyl-(1->3)-N-acetyl-D-galactosaminyl-(1->3)-D-galactosyl-(1->4)-D-galactosyl-(1->4)-D-glucosylceramide
Function: malfunction (GBGT1 expression is epigenetically silenced through promoter hypermethylation in ovarian cancer); metabolism (the enzyme catalyzes the last step in the multi-step biosynthesis of the Forssman antigen, Fs antigen, a pentaglycosyl ceramide of the globo series glycosphingolipids. Involvement of DNA methylation in the synthesis of Fs antigen); the extent of DNA methylation inversely correlates with GBGT1 mRNA and protein expression
Expression: down-regulated (GBGT1 expression is epigenetically silenced through promoter hypermethylation in ovarian cancer. The extent of DNA methylation inversely correlates with GBGT1 mRNA and protein expression); restoration of GBGT1 mRNA and protein expression in low GBGT1-expressing A2780 cells is achieved by 5-aza-2'-deoxycytidine treatment
Source tissue: A-2780 cell; HOSE 17-1 cell (a normal ovarian surface epithelium cell line); HOSE 6-3 cell (a normal ovarian surface epithelium cell line); differential GBGT1 expression in various human tissue samples and disease stages; ovarian cancer cell (primary or cell culture); ovary (high enzyme expression level); OVCAR-3 cell; placenta (high enzyme expression level); SKOV-3 cell
Cloning: gene GBGT1, quantitative RT-PCR enzyme expression profiling, high or intermediate levels of GBGT1 DNA methylation in all ovarian cancer cell lines (except for OVCAR3) but marginal levels of DNA methylation in the two normal ovary surface epithelial cell lines
Names used: GBGT1; globoside alpha-1,3-N-acetylgalactosaminyltransferase 1

Yamamoto, M.; Cid, E.; Yamamoto, F. Crosstalk between ABO and Forssman (FORS) blood group systems FORS1 antigen synthesis by ABO gene-encoded glycosyltransferases (2017), Sci. Rep., 7, 41632 .
Organisms: Mus musculus
Protein: Abo (P38649) (cf. EC 2.4.1.37, EC 2.4.1.40)
Substrates and products: mouse ABO gene-encoded cis-AB transferase, EC 2.4.1.37/2.4.1.40, contains the GlyGlyAla tripeptide sequence, which is also found in the majority of GBGT1 genes encoding Forssman glycolipid synthase. Mouse cis-AB transferase with the GlyGlyAla tripeptide sequence, but not the human cis-AB transferase with the LeuGlyAla, exhibits Forssman glycolipid synthase activity equivalent of mouse GBGT1 gene-encoded Forssman glycolipid synthase; products: (not stated)
Names used: cis-AB-transferase; histo-blood group ABO system transferase

Yamamoto, M.; Tarasco, M.C.; Cid, E.; Kobayashi, H.; Yamamoto, F. ABO blood group A transferase and its codon 69 substitution enzymes synthesize FORS1 antigen of FORS blood group system (2019), Sci. Rep., 9, 9717 .
Organisms: Homo sapiens
Protein: ABO (P16442) (cf. EC 2.4.1.37, EC 2.4.1.40)
Function: physiological function (the deletion of exon 3 or 4, but not of exon 2 or 5, of human GTA transcripts bestows moderate Forssman glycolipid synthase activity. Strong Forssman glycolipid synthase activity is attained, in addition to GTA and GTB activities, by cointroducing one of those deletions and the replacement of the LeuGlyGly tripeptide sequence at codons 266 to 268 by GlyGlyAla substitution, i.e. to the residues of Forssman glycolipid synthase)
Cloning: expression in COS-1 cell